MNXR171343: reaction in the MetaNetX namespace

Reaction: D-xylotriose + O2 = H2O2 + D-xylotriono-1,5-lactone
Mass and charge balanced.
Compounds:
- D-xylotriose (MNXM1364288; chebi:62783), C15H26O13, charge 0, SMILES OC1OC[C@@H](O[C@@H]2OC[C@@H](O[C@@H]3OC[C@@H](O)[C@H](O)[C@H]3O)[C@H](O)[C@H]2O)[C@H](O)[C@H]1O
- O2 (MNXM735438; chebi:15379), O2, charge 0, SMILES O=O
- H2O2 (MNXM732620; chebi:16240), H2O2, charge 0, SMILES [H]OO[H]
- D-xylotriono-1,5-lactone (MNXM747001; chebi:143164), C15H24O13, charge 0, SMILES O=C1OC[C@@H](O[C@@H]2OC[C@@H](O[C@@H]3OC[C@@H](O)[C@H](O)[C@H]3O)[C@H](O)[C@H]2O)[C@H](O)[C@H]1O

The same reaction in each source database:
- Rhea 59636: D-xylotriose + O2 = D-xylotriono-1,5-lactone + H2O2
